5-L-GLUTAMYL-PEPTIDE (cpd22140) in ModelSEED biochemistry

formula C7H10N2O5R2, charge 0; SMILES *OC(=O)C(*)NC(=O)CC[C@H]([NH3+])C(=O)[O-]

Synonyms: a 5-L-glutamyl-[peptide]; a gamma-L-glutamyl-[peptide]

MetaCyc 5-L-GLUTAMYL-PEPTIDE

Consumed in:
- 5-L-GLUTAMYL-PEPTIDE + Amino-Acids-20 <=> 5-L-GLUTAMYL-L-AMINO-ACID + Peptides (rxn19758, EC 2.3.2.2)
- alpha-Amino acid + 5-L-GLUTAMYL-PEPTIDE <=> H+ + 5-L-Glutamyl amino acid + Peptides-holder (rxn47766)